A KEGG ortholog group

[Pathways]
Quorum sensing (map02024)

[Functional classification]
KEGG Orthology (KO) > Brite Hierarchies > Protein families: genetic information processing > Transcription factors
Transcription factors > Prokaryotic type > Helix-turn-helix > LuxR family

This ortholog is LuxR family transcriptional regulator, quorum-sensing system regulator BisR.
KEGG ortholog K20253
Symbol: bisR

[Cross-references]
COG: COG2771 COG2197

[References]
Danino VE et al. Recipient-induced transfer of the symbiotic plasmid pRL1JI in Rhizobium leguminosarum bv. viciae is regulated by a quorum-sensing relay. Mol Microbiol 50:511-25 (2003) doi:10.1046/j.1365-2958.2003.03699.x
